One subsystem of STM_v1_0, a genome-scale metabolic model of Salmonella enterica subsp. enterica serovar Typhimurium str. LT2: 124 reactions and 57 genes.

reaction | equation | compartment | EC | gene rule | PMID
2',3'-cyclic-nucleotide phosphodiesterase (UMP) (periplasm) | 2',3'-Cyclic UMP + H2O -> 3 UMP + H+ | periplasm | 3.1.4.16 | cpdB [STM4403] | -
3'-nucleotidase (UMP) (periplasm) | 3 UMP + H2O -> Phosphate + Uridine | periplasm | 3.1.3.6 | cpdB [STM4403] | -
2',3'-cyclic-nucleotide phosphodiesterase (CMP) (periplasm) | 2',3'-Cyclic CMP + H2O -> 3 CMP + H+ | periplasm | 3.1.4.16 | cpdB [STM4403] | -
3'-nucleotidase (CMP) (periplasm) | 3 CMP + H2O -> Cytidine + Phosphate | periplasm | 3.1.3.6 | cpdB [STM4403] or surE [STM2927] | -
2',3'-cyclic-nucleotide phosphodiesterase (AMP) (periplasm) | 2',3'-Cyclic AMP + H2O -> 3 AMP + H+ | periplasm | 3.1.4.16 | cpdB [STM4403] | -
3'-nucleotidase (AMP) (periplasm) | 3 AMP + H2O -> Adenosine + Phosphate | periplasm | 3.1.3.6 | cpdB [STM4403] or surE [STM2927] | -
2',3'-cyclic-nucleotide phosphodiesterase (GMP) (periplasm) | 2',3'-Cyclic GMP + H2O -> Guanosine 3 phosphate + H+ | periplasm | 3.1.4.16 | cpdB [STM4403] | -
3'-nucleotidase (GMP) (periplasm) | Guanosine 3 phosphate + H2O -> Guanosine + Phosphate | periplasm | 3.1.3.6 | cpdB [STM4403] | -
Adenylate kinase | AMP + ATP -> 2 ADP | cytosol | 2.7.4.3 | adk [STM0488] | -
Adentylate kinase (GTP) | AMP + GTP <-> ADP + GDP | cytosol | 2.7.4.10, 2.7.4.4 | adk [STM0488] | -
Adenylate cyclase | ATP -> CAMP + Diphosphate | cytosol | 4.6.1.1 | cyaA [STM3939] | -
3',5'-cyclic-nucleotide phosphodiesterase | CAMP + H2O -> AMP + H+ | cytosol | 3.1.4.53, 3.1.4.17 | - | -
ADPribose diphosphatase | ADPribose + H2O -> AMP + 2 H+ + Alpha-D-Ribose 5-phosphate | cytosol | 3.6.1.13 | yqiE [STM3185] | -
AMP nucleosidase | AMP + H2O -> Adenine + Alpha-D-Ribose 5-phosphate | cytosol | 3.2.2.4 | amn [STM2009] | -
Adenine phosphoribosyltransferase | Adenine + 5-Phospho-alpha-D-ribose 1-diphosphate -> AMP + Diphosphate | cytosol | 2.4.2.8, 2.4.2.7 | apt [STM0483] | -
Purine-nucleoside phosphorylase (Adenosine) | Adenosine + Phosphate <-> Adenine + Alpha-D-Ribose 1-phosphate | cytosol | 2.4.2.1 | deoD [STM4570] | -
Purine-nucleoside phosphorylase (Deoxyadenosine) | Deoxyadenosine + Phosphate <-> 2-Deoxy-D-ribose 1-phosphate + Adenine | cytosol | 2.4.2.1 | deoD [STM4570] | -
Deoxyuridine phosphorylase | Deoxyuridine + Phosphate <-> 2-Deoxy-D-ribose 1-phosphate + Uracil | cytosol | 2.4.2.3, 2.4.2.1, 2.4.2.4, 2.4.2.2 | deoA [STM4568] or deoD [STM4570] | -
Purine-nucleoside phosphorylase (Deoxyguanosine) | Deoxyguanosine + Phosphate <-> 2-Deoxy-D-ribose 1-phosphate + Guanine | cytosol | 2.4.2.1, 2.4.2.4 | xapA [STM2422] or deoD [STM4570] | -
Purine-nucleoside phosphorylase (Deoxyinosine) | Deoxyinosine + Phosphate <-> 2-Deoxy-D-ribose 1-phosphate + Hypoxanthine | cytosol | 2.4.2.1, 2.4.2.4 | deoD [STM4570] | -
Thymidine phosphorylase | Phosphate + Thymidine <-> 2-Deoxy-D-ribose 1-phosphate + Thymine | cytosol | 2.4.2.4, 2.4.2.2 | deoA [STM4568] | -
Hypoxanthine phosphoribosyltransferase (Hypoxanthine) | Hypoxanthine + 5-Phospho-alpha-D-ribose 1-diphosphate -> IMP + Diphosphate | cytosol | 2.4.2.8 | gpt [STM0317] or hpt [STM0170] | -
5'-nucleotidase (IMP) | H2O + IMP -> Inosine + Phosphate | cytosol | 3.1.3.5, 3.1.3.99 | surE [STM2927] | -
Inosine hydrolase | H2O + Inosine -> Hypoxanthine + D-Ribose | cytosol | 3.2.2.8, 3.2.2.2, 3.2.2.1 | rihC [STM0051] | -
Purine-nucleoside phosphorylase (Inosine) | Inosine + Phosphate <-> Hypoxanthine + Alpha-D-Ribose 1-phosphate | cytosol | 2.4.2.15, 2.4.2.1 | deoD [STM4570] | -
Purine-nucleoside phosphorylase (Guanosine) | Guanosine + Phosphate <-> Guanine + Alpha-D-Ribose 1-phosphate | cytosol | 2.4.2.15, 2.4.2.1 | deoD [STM4570] | -
Guanine phosphoribosyltransferase | Guanine + 5-Phospho-alpha-D-ribose 1-diphosphate -> GMP + Diphosphate | cytosol | 2.4.2.8, 2.4.2.7, 2.4.2.22 | gpt [STM0317] or hpt [STM0170] | -
Guanylate kinase (GMP:ATP) | ATP + GMP <-> ADP + GDP | cytosol | 2.7.4.8 | gmk [STM3740] | -
5'-nucleotidase (GMP) | GMP + H2O -> Guanosine + Phosphate | cytosol | 3.1.3.5 | surE [STM2927] | -
Guanosine kinase | ATP + Guanosine -> ADP + GMP + H+ | cytosol | 2.7.1.73 | gsk [STM0491] | -
Purine-nucleoside phosphorylase (Xanthosine) | Phosphate + Xanthosine <-> Alpha-D-Ribose 1-phosphate + Xanthine | cytosol | 2.4.2.1, 2.4.2.- | xapA [STM2422] | -
Pyrimidine-nucleoside phosphorylase (uracil) | Phosphate + Uridine <-> Alpha-D-Ribose 1-phosphate + Uracil | cytosol | 2.4.2.3, 2.4.2.2 | udp [STM3968] | -
Uracil phosphoribosyltransferase | 5-Phospho-alpha-D-ribose 1-diphosphate + Uracil -> Diphosphate + UMP | cytosol | 2.4.2.9 | upp [STM2498] | -
5'-nucleotidase (UMP) | H2O + UMP -> Phosphate + Uridine | cytosol | 3.1.3.5 | yjjG [STM4559_S] or surE [STM2927] | -
Uridine kinase (GTP:Uridine) | GTP + Uridine -> GDP + H+ + UMP | cytosol | 2.7.1.48 | udk [STM2122] | -
UMP kinase | ATP + UMP <-> ADP + UDP | cytosol | 2.7.4.4, 2.7.4.22, 2.7.4.14 | cmk [STM0980] or pyrH [STM0218] | -
Xanthine phosphoribosyltransferase | 5-Phospho-alpha-D-ribose 1-diphosphate + Xanthine -> Diphosphate + Xanthosine 5'-phosphate | cytosol | 2.4.2.8, 2.4.2.22 | gpt [STM0317] | -
5'-nucleotidase (XMP) | H2O + Xanthosine 5'-phosphate -> Phosphate + Xanthosine | cytosol | 3.1.3.5 | surE [STM2927] | -
Xanthosine hydrolase | H2O + Xanthosine -> D-Ribose + Xanthine | cytosol | 3.2.2.1 | rihC [STM0051] | -
Insosine kinase | ATP + Inosine -> ADP + H+ + IMP | cytosol | 2.7.1.73 | gsk [STM0491] | -
Ap4A hydrolase | P1,P4-Bis(5'-adenosyl) tetraphosphate + H2O -> 2 ADP + 2 H+ | cytosol | 3.6.1.41 | apaH [STM0088] | -
Ap5A hydrolase | P1,P5-Bis(5'-adenosyl) pentaphosphate + H2O -> ADP + ATP + 2 H+ | cytosol | 3.6.1.61 | apaH [STM0088] | -
ATP amine hydrolysis (spontaneous) | ATP + H2O + H+ -> ITP + Ammonium | cytosol | 3.5.4.17, 3.5.4.18 | none (spontaneous) | -
Adentylate kinase (ITP) | AMP + ITP <-> ADP + IDP | cytosol | - | adk [STM0488] | -
Nucleoside-triphosphatase (ITP) | H2O + ITP -> H+ + IDP + Phosphate | cytosol | 3.6.1.5 | yjjX [STM4584] or yjeQ [STM4349] | -
Nucleoside triphosphate pyrophosphorylase (itp) | H2O + ITP -> H+ + IMP + Diphosphate | cytosol | 3.6.1.8, 3.6.1.-, 3.6.1.9 | yggV [STM3103] | -
CMP nucleosidase | CMP + H2O -> Cytosine + Alpha-D-Ribose 5-phosphate | cytosol | 3.2.2.10 | - | -
Cytosine deaminase | Cytosine + H2O + H+ -> Ammonium + Uracil | cytosol | 3.5.4.1 | STM3334 | -
Cytidylate kinase (CMP) | ATP + CMP <-> ADP + CDP | cytosol | 2.7.4.25, 2.7.4.14 | cmk [STM0980] | -
Nucleoside-diphosphate kinase (ATP:CDP) | ATP + CDP <-> ADP + CTP | cytosol | 2.7.4.6 | adk [STM0488] or ndk [STM2526] | -
Nucleoside-triphosphatase (CTP) | CTP + H2O -> CDP + H+ + Phosphate | cytosol | 3.6.1.5, 3.6.1.15 | yjeQ [STM4349] | -
Ribonucleoside-diphosphate reductase (CDP) | CDP + Reduced thioredoxin -> DCDP + H2O + Oxidized thioredoxin | cytosol | 1.17.4.1 | (nrdA [STM2277] and nrdB [STM2278]) or (nrdE [STM2807] and nrdF [STM2808]) | -
Cytidylate kinase (dCMP) | ATP + DCMP <-> ADP + DCDP | cytosol | 2.7.4.13, 2.7.4.14, 2.7.4.25 | cmk [STM0980] | -
Nucleoside-diphosphate kinase (ATP:dCDP) | ATP + DCDP <-> ADP + DCTP | cytosol | 2.7.4.6 | ndk [STM2526] or adk [STM0488] | -
DCTP deaminase | DCTP + H2O + H+ -> DUTP + Ammonium | cytosol | 3.5.4.13 | dcd [STM2121] | -
DUTP diphosphatase | DUTP + H2O -> DUMP + H+ + Diphosphate | cytosol | 3.6.1.-, 3.6.1.23, 3.6.1.9 | dut [STM3731] | -
5'-nucleotidase (dUMP) | DUMP + H2O -> Deoxyuridine + Phosphate | cytosol | 3.1.3.5, 3.1.3.89 | STM2332 or surE [STM2927] or yjjG [STM4559_S] | -
Deoxyuridine kinase (ATP:Deoxyuridine) | ATP + Deoxyuridine -> ADP + DUMP + H+ | cytosol | 2.7.1.145, 2.7.1.21 | tdk [STM1750] | -
Thymidylate synthase | DUMP + 5,10-Methylenetetrahydrofolate -> 7,8-Dihydrofolate + DTMP | cytosol | 2.1.1.45 | thyA [STM3001] | -
DTMP kinase | ATP + DTMP <-> ADP + DTDP | cytosol | 2.7.4.13, 2.7.4.12, 2.7.4.9 | tmk [STM1200] | -
Nucleoside-diphosphate kinase (ATP:dTDP) | ATP + DTDP <-> ADP + DTTP | cytosol | 2.7.4.6 | ndk [STM2526] or adk [STM0488] | -
Nucleoside triphosphate pyrophosphorylase (dttp) | DTTP + H2O -> DTMP + H+ + Diphosphate | cytosol | 3.6.1.19, 3.6.1.9 | yfaO [STM2295] or mazG [STM2954] | -
5'-nucleotidase (dTMP) | DTMP + H2O -> Phosphate + Thymidine | cytosol | 3.1.3.35, 3.1.3.89, 3.1.3.5 | STM2332 or surE [STM2927] or yjjG [STM4559_S] | -
Thymidine kinase (ATP:thymidine) | ATP + Thymidine -> ADP + DTMP + H+ | cytosol | 2.7.1.145, 2.7.1.21 | tdk [STM1750] | -
Uridylate kinase (dUMP) | ATP + DUMP <-> ADP + DUDP | cytosol | 2.7.4.13, 2.7.4.4, 2.7.4.9 | pyrH [STM0218] | -
Nucleoside-diphosphate kinase (ATP:dUDP) | ATP + DUDP <-> ADP + DUTP | cytosol | 2.7.4.6 | adk [STM0488] or ndk [STM2526] | -
Nucleoside triphosphate pyrophosphorylase (dctp) | DCTP + H2O -> DCMP + H+ + Diphosphate | cytosol | 3.6.1.9, 3.6.1.12, 3.6.1.65 | mazG [STM2954] or yfaO [STM2295] or STM1301 | -
5'-nucleotidase (dCMP) | DCMP + H2O -> Deoxycytidine + Phosphate | cytosol | 3.1.3.5, 3.1.3.89 | surE [STM2927] or STM2332 | -
Deoxycytidine deaminase | Deoxycytidine + H2O + H+ -> Deoxyuridine + Ammonium | cytosol | 3.5.4.5 | cdd [STM2183] | -
Ribonucleoside-diphosphate reductase (CDP) (glutaredoxin) | CDP + Glutaredoxin (reduced) -> DCDP + Glutaredoxin (oxidized) + H2O | cytosol | - | (ydhD [STM1433] and (nrdE [STM2807] and nrdF [STM2808])) or (grxB [STM1165] and (nrdE [STM2807] and nrdF [STM2808])) or (grxA [STM0872] and (nrdE [STM2807] and nrdF [STM2808])) or (grxC [STM3702] and (nrdE [STM2807] and nrdF [STM2808])) | -
Nucleoside triphosphate pyrophosphorylase (ctp) | CTP + H2O -> CMP + H+ + Diphosphate | cytosol | 3.6.1.8, 3.6.1.9, 3.6.1.65 | mazG [STM2954] or STM1301 | -
Ribonucleoside-triphosphate reductase (CTP) (flavodoxin) | CTP + Flavodoxin (reduced) - obsolete -> DCTP + Flavodoxin (oxidized) - obsolete + H2O | cytosol | - | (fldB [STM3045] and nrdD [STM4452]) or (fldA [STM0694] and fpr [STM4084] and nrdD [STM4452] and nrdG [STM4451]) or (fldA [STM0694] and nrdD [STM4452]) or (fldB [STM3045] and fpr [STM4084] and nrdD [STM4452] and nrdG [STM4451]) | -
GTP amine hydrolysis (spontaneous) | GTP + H2O + H+ -> Ammonium + XTP | cytosol | - | none (spontaneous) | -
Nucleoside-triphosphatase (XTP) | H2O + XTP -> H+ + Phosphate + XDP | cytosol | 3.6.1 | yjjX [STM4584] | -
Nucleoside triphosphate pyrophosphorylase (xtp) | H2O + XTP -> H+ + Diphosphate + Xanthosine 5'-phosphate | cytosol | 3.6.1.66, 3.6.1.- | yggV [STM3103] | -
Nucleoside-diphosphate kinase (ATP:GDP) | ATP + GDP <-> ADP + GTP | cytosol | 2.7.4.6 | adk [STM0488] or ndk [STM2526] | -
Nucleoside-diphosphate kinase (ATP:UDP) | ATP + UDP <-> ADP + UTP | cytosol | 2.7.4.6 | adk [STM0488] or ndk [STM2526] | -
Nucleoside triphosphate pyrophosphorylase (utp) | H2O + UTP -> H+ + Diphosphate + UMP | cytosol | 3.6.1.8, 3.6.1.9 | mazG [STM2954] | -
Ribonucleoside-triphosphate reductase (UTP) (flavodoxin) | Flavodoxin (reduced) - obsolete + UTP -> DUTP + Flavodoxin (oxidized) - obsolete + H2O | cytosol | - | (fldA [STM0694] and fpr [STM4084] and nrdD [STM4452] and nrdG [STM4451]) or (fldB [STM3045] and nrdD [STM4452]) or (fldA [STM0694] and nrdD [STM4452]) or (fldB [STM3045] and fpr [STM4084] and nrdD [STM4452] and nrdG [STM4451]) | -
Nicotinate-nucleotide adenylyltransferase | ATP + H+ + Nicotinate D-ribonucleotide <-> Deamino-NAD+ + Diphosphate | cytosol | 2.7.7.18, 2.7.7.1 | nadD [STM0645] | -
5'-nucleotidase (dIMP) (periplasm) | DIMP C10H12N4O7P + H2O -> Deoxyinosine + Phosphate | periplasm | - | ushA [STM0494] or aphA [STM4249] | -
5'-nucleotidase (dUMP) | DUMP + H2O -> Deoxyuridine + Phosphate | periplasm | 3.1.3.5, 3.1.3.89 | ushA [STM0494] or aphA [STM4249] | -
5'-nucleotidase (UMP) | H2O + UMP -> Phosphate + Uridine | periplasm | 3.1.3.5 | aphA [STM4249] or ushA [STM0494] | -
5'-nucleotidase (dCMP) | DCMP + H2O -> Deoxycytidine + Phosphate | periplasm | 3.1.3.5, 3.1.3.89 | ushA [STM0494] or aphA [STM4249] | -
5'-nucleotidase (CMP) | CMP + H2O -> Cytidine + Phosphate | cytosol | 3.1.3.5, 3.1.3.91 | surE [STM2927] | -
Cytidine deaminase | Cytidine + H2O + H+ -> Ammonium + Uridine | cytosol | 3.5.4.5 | cdd [STM2183] | -
Cytidine kinase (GTP) | Cytidine + GTP -> CMP + GDP + H+ | cytosol | 2.7.1.48, 2.7.1.213 | udk [STM2122] | -
5'-nucleotidase (CMP) | CMP + H2O -> Cytidine + Phosphate | periplasm | 3.1.3.5, 3.1.3.91 | aphA [STM4249] or ushA [STM0494] | -
5'-nucleotidase (XMP) | H2O + Xanthosine 5'-phosphate -> Phosphate + Xanthosine | periplasm | 3.1.3.5 | ushA [STM0494] or aphA [STM4249] | -
5'-nucleotidase (IMP) | H2O + IMP -> Inosine + Phosphate | periplasm | 3.1.3.5, 3.1.3.99 | aphA [STM4249] or ushA [STM0494] | -
5'-nucleotidase (dTMP) | DTMP + H2O -> Phosphate + Thymidine | periplasm | 3.1.3.35, 3.1.3.89, 3.1.3.5 | ushA [STM0494] or aphA [STM4249] | -
5'-nucleotidase (dAMP) | DAMP + H2O -> Deoxyadenosine + Phosphate | periplasm | 3.1.3.5, 3.1.3.89 | aphA [STM4249] or ushA [STM0494] | -
5'-nucleotidase (AMP) | AMP + H2O -> Adenosine + Phosphate | cytosol | 3.1.3.5 | surE [STM2927] | -
Adenosine kinase | Adenosine + ATP -> ADP + AMP + H+ | cytosol | 2.7.1.74, 2.7.1.20 | adk [STM0488] | -
Adenosine deaminase | Adenosine + H2O + H+ -> Inosine + Ammonium | cytosol | 3.5.4.4 | add [STM1463] | -
5'-nucleotidase (AMP) | AMP + H2O -> Adenosine + Phosphate | periplasm | 3.1.3.5 | ushA [STM0494] or aphA [STM4249] | -
5'-nucleotidase (dGMP) | DGMP + H2O -> Deoxyguanosine + Phosphate | periplasm | 3.1.3.5, 3.1.3.89 | ushA [STM0494] or aphA [STM4249] | -
5'-nucleotidase (GMP) | GMP + H2O -> Guanosine + Phosphate | periplasm | 3.1.3.5 | aphA [STM4249] or ushA [STM0494] | -
Nucleoside-triphosphatase (GTP) | GTP + H2O -> GDP + H+ + Phosphate | cytosol | 3.6.1.5, 3.6.5.5, 3.6.1.15, 3.6.5.3, 3.6.5.1, 3.6.5.2, 3.6.5.6, 3.6.5.4 | yjeQ [STM4349] | -
Nucleoside triphosphate pyrophosphorylase (gtp) | GTP + H2O -> GMP + H+ + Diphosphate | cytosol | 3.6.1.8, 3.6.1.-, 3.6.1.9 | mutT [STM0137] or mazG [STM2954] | -
Nucleoside triphosphate pyrophosphorylase (atp) | ATP + H2O -> AMP + H+ + Diphosphate | cytosol | 3.6.1.8, 3.6.1.9 | mazG [STM2954] | -
Nucleoside triphosphate tripolyhydrolase | GTP + H2O -> Guanosine + Inorganic triphosphate | cytosol | - | dgt [STM0208] | -
Ribonucleoside-diphosphate reductase (ADP) | ADP + Reduced thioredoxin -> DADP + H2O + Oxidized thioredoxin | cytosol | 1.17.4.1 | (nrdA [STM2277] and nrdB [STM2278]) or (nrdE [STM2807] and nrdF [STM2808]) | -
Deoxyadenylate kinase | ATP + DAMP <-> ADP + DADP | cytosol | 2.7.4.11, 2.7.4.13, 2.7.4.3 | adk [STM0488] | -
Nucleoside-diphosphate kinase (ATP:dADP) | ATP + DADP <-> ADP + DATP | cytosol | 2.7.4.6 | ndk [STM2526] or adk [STM0488] | -
DATP amine hydrolysis (spontaneous) | DATP + H2O + H+ -> DITP(4-) + Ammonium | cytosol | - | none (spontaneous) | -
Nucleoside-triphosphatase (dITP) | DITP(4-) + H2O -> DIDP; 2'-deoxyinosine-5'-diphosphate(3-) + H+ + Phosphate | cytosol | - | yjjX [STM4584] | -
Nucleoside triphosphate pyrophosphorylase (ditp) | DITP(4-) + H2O -> DIMP C10H12N4O7P + H+ + Diphosphate | cytosol | 3.6.1.66, 3.6.1.- | yggV [STM3103] | -
5'-nucleotidase (dIMP) | DIMP C10H12N4O7P + H2O -> Deoxyinosine + Phosphate | cytosol | - | STM2332 or surE [STM2927] | -
Nucleoside triphosphate pyrophosphorylase (datp) | DATP + H2O -> DAMP + H+ + Diphosphate | cytosol | 3.6.1.19, 3.6.1.9 | mazG [STM2954] or ntpA [STM1900] | -
5'-nucleotidase (dAMP) | DAMP + H2O -> Deoxyadenosine + Phosphate | cytosol | 3.1.3.5, 3.1.3.89 | STM2332 or surE [STM2927] | -
Deoxyadenosine deaminase | Deoxyadenosine + H2O + H+ -> Deoxyinosine + Ammonium | cytosol | 3.5.4.4 | add [STM1463] | -
Ribonucleoside-diphosphate reductase (ADP) (glutaredoxin) | ADP + Glutaredoxin (reduced) -> DADP + Glutaredoxin (oxidized) + H2O | cytosol | - | (ydhD [STM1433] and (nrdE [STM2807] and nrdF [STM2808])) or (grxA [STM0872] and (nrdE [STM2807] and nrdF [STM2808])) or (grxB [STM1165] and (nrdE [STM2807] and nrdF [STM2808])) or (grxC [STM3702] and (nrdE [STM2807] and nrdF [STM2808])) | -
Ribonucleoside-diphosphate reductase (GDP) | GDP + Reduced thioredoxin -> DGDP + H2O + Oxidized thioredoxin | cytosol | 1.17.4.1 | (nrdA [STM2277] and nrdB [STM2278]) or (nrdE [STM2807] and nrdF [STM2808]) | -
Deoxyguanylate kinase (dGMP:ATP) | ATP + DGMP <-> ADP + DGDP | cytosol | 2.7.4.13, 2.7.4.12, 2.7.4.8 | gmk [STM3740] | -
Nucleoside-diphosphate kinase (ATP:dGDP) | ATP + DGDP <-> ADP + DGTP | cytosol | 2.7.4.6 | ndk [STM2526] or adk [STM0488] | -
Nucleoside triphosphate pyrophosphorylase (dgtp) | DGTP + H2O -> DGMP + H+ + Diphosphate | cytosol | 3.6.1.-, 3.6.1.19, 3.6.1.9 | mazG [STM2954] or mutT [STM0137] | -
5'-nucleotidase (dGMP) | DGMP + H2O -> Deoxyguanosine + Phosphate | cytosol | 3.1.3.5, 3.1.3.89 | STM2332 or surE [STM2927] | -
Nucleoside triphosphate tripolyhydrolase | DGTP + H2O -> Deoxyguanosine + Inorganic triphosphate | cytosol | 3.1.5.1 | dgt [STM0208] | -
Ribonucleoside-diphosphate reductase (GDP) (glutaredoxin) | GDP + Glutaredoxin (reduced) -> DGDP + Glutaredoxin (oxidized) + H2O | cytosol | - | (grxC [STM3702] and (nrdE [STM2807] and nrdF [STM2808])) or (grxB [STM1165] and (nrdE [STM2807] and nrdF [STM2808])) or (ydhD [STM1433] and (nrdE [STM2807] and nrdF [STM2808])) or (grxA [STM0872] and (nrdE [STM2807] and nrdF [STM2808])) | -
Ribonucleoside-diphosphate reductase (UDP) | Reduced thioredoxin + UDP -> DUDP + H2O + Oxidized thioredoxin | cytosol | 1.17.4.1 | (nrdA [STM2277] and nrdB [STM2278]) or (nrdE [STM2807] and nrdF [STM2808]) | -
Ribonucleoside-diphosphate reductase (UDP) (glutaredoxin) | Glutaredoxin (reduced) + UDP -> DUDP + Glutaredoxin (oxidized) + H2O | cytosol | - | (grxB [STM1165] and (nrdE [STM2807] and nrdF [STM2808])) or (grxC [STM3702] and (nrdE [STM2807] and nrdF [STM2808])) or (ydhD [STM1433] and (nrdE [STM2807] and nrdF [STM2808])) or (grxA [STM0872] and (nrdE [STM2807] and nrdF [STM2808])) | -
Ribonucleoside-triphosphate reductase (ATP) (flavodoxin) | ATP + Flavodoxin (reduced) - obsolete -> DATP + Flavodoxin (oxidized) - obsolete + H2O | cytosol | - | (fldB [STM3045] and fpr [STM4084] and nrdD [STM4452] and nrdG [STM4451]) or (fldB [STM3045] and nrdD [STM4452]) or (fldA [STM0694] and nrdD [STM4452]) or (fldA [STM0694] and fpr [STM4084] and nrdD [STM4452] and nrdG [STM4451]) | -
Ribonucleoside-triphosphate reductase (GTP) (flavodoxin) | Flavodoxin (reduced) - obsolete + GTP -> DGTP + Flavodoxin (oxidized) - obsolete + H2O | cytosol | - | (fldA [STM0694] and nrdD [STM4452]) or (fldB [STM3045] and nrdD [STM4452]) or (fldB [STM3045] and fpr [STM4084] and nrdD [STM4452] and nrdG [STM4451]) or (fldA [STM0694] and fpr [STM4084] and nrdD [STM4452] and nrdG [STM4451]) | -

Genes: cpdB, surE, adk, cyaA, add, yqiE, apt, amn, apaH, dcd, cdd, gmk, tmk, tdk, deoA, deoD, dut, udk, cmk, gpt, hpt, gsk, rihC, ndk, nadD, ushA, aphA, yjjG, STM2332, yjjX, yjeQ, mazG, mutT, yggV, yfaO, STM1301, ntpA, dgt, xapA, nrdA, nrdB, nrdE, nrdF, ydhD, grxA, grxB, grxC, udp, fldB, fpr, nrdD, nrdG, fldA, thyA, pyrH, upp, STM3334

Subsystem: Nucleotide Salvage Pathway